A KEGG ortholog group

Pathways
Mitophagy - animal (map04137)

Diseases
Garg-Mishra progeroid syndrome (H02768)

Functional classification
KEGG Orthology (KO) > Brite Hierarchies > Protein families: genetic information processing > Membrane trafficking
KEGG Orthology (KO) > Brite Hierarchies > Protein families: genetic information processing > Mitochondrial biogenesis
KEGG Orthology (KO) > Brite Hierarchies > Protein families: signaling and cellular processes > Transporters
Membrane trafficking > Autophagy > Mitophagy > Other mitophagy associated  proteins
Mitochondrial biogenesis > Mitochondrial protein import machinery > Outer membrane > Transporter outer membrane (TOM) complex
Transporters > Other transporters > Primary active transporters

Name of this ortholog: mitochondrial import receptor subunit TOM7
KEGG ortholog K17771
Symbol: TOM7

Genes in model organisms
Homo sapiens (human): 107986346, TOMM7
Mus musculus (house mouse): Tomm7
Drosophila melanogaster (fruit fly): Tom7
Caenorhabditis elegans (nematode): tomm-7
Saccharomyces cerevisiae (budding yeast): TOM7
Arabidopsis thaliana (thale cress): TOM7-2, AT5G41685
Rattus norvegicus (rat): Tomm7
Danio rerio (zebrafish): tomm7
Schizosaccharomyces pombe (fission yeast): tom7
Oryza sativa japonica (Japanese rice): 4324434, 4326689, 4339742

Cross-references
GO: 0015450
TC: 3.A.8.1

References
Becker T et al. Biogenesis of mitochondria: dual role of Tom7 in modulating assembly of the preprotein translocase of the outer membrane. J Mol Biol 405:113-24 (2011) doi:10.1016/j.jmb.2010.11.002
Kato H and Mihara K. Identification of Tom5 and Tom6 in the preprotein translocase complex of human mitochondrial outer membrane. Biochem Biophys Res Commun 369:958-63 (2008) doi:10.1016/j.bbrc.2008.02.150
